Pathway figure: STING1 in sepsis: Mechanisms, functions, and implications
Paper: STING1 in sepsis: Mechanisms, functions, and implications. Ruo-Xi Zhang, et al. Chin J Traumatol. 2022 Jan;25(1):1-10. PMC8787237, F3
Automatic matches of the figure's words to Homo sapiens gene names (unchecked): CASP3, STING1, IRF3

Caption: STING1-mediated apoptosis in sepsis. During sepsis, activated STING1 triggers T cell apoptosis via a Ca2+- and CASP3-dependent pathway, causing immunosuppression or triggering apoptosis in non-immune cells (such as intestinal epithelial cells and cardiomyocytes) via an IRF3-dependent pathway, causing tissue dysfunction (such as gut barrier or cardiovascular dysfunction).Abbreviations: Ca2+: calcium; CASP: caspase; F3: coagulation factor III; IRF3: interferon regulatory factor 3; STING1: stimulator of interferon response cGAMP interactor 1.
